Regulation of endogenous retroelements

Organism: Homo sapiens
Source: Reactome R-HSA-9842860; GO: transposable element silencing by heterochromatin formation (GO:0141005)

Transposable elements (TEs) constitute about 48.34% of the human genome (Osmanski et al. 2023) and can be classified by their transposition mechanisms: DNA transposons (about 3% of the human genome) transpose by excising a DNA intermediate and inserting it into a new location; retrotransposons (about 33% of the human genome) transpose by transcribing an element, reverse transcribing the RNA to DNA, and inserting the DNA copy into a new location.
Retrotransposons can be divided into those that contain long terminal repeats (LTRs) and those that lack LTRs. Retrotransposons that contain LTRs are believed to be remnants of retroviruses, are therefore called endogenous retroviruses, and constitute about 9.45% of the human genome (Lander et al. 2001, Osmanski et al. 2023). No endogenous retroviruses are known to be currently transpositionally active in humans, with the most recent transpositions estimated to have occurred about 0.67 million years ago (Wildschutte et al. 2016).
Retrotransposons that lack LTRs constitute about 34% of the human genome and mostly have uncertain origins: Long interspersed nuclear elements (LINEs, about 18,99% of the genome) encode two proteins, an RNA-binding protein (ORF1p) and a reverse transcriptase/endonuclease (ORF2p), that confer autonomous transposition activity; short interspersed nuclear elements (SINEs, about 14.66% of the genome) do not encode proteins and require proteins produced in trans by LINEs for transposition (Lander et al. 2001). Of the 3 families of LINEs, only the LINE1 family is known to be currently active (Lander et al. 2001, Beck et al. 2010). Of the SINEs, only Alu elements, which evolved from the 7SL RNA of the signal recognition particle, are known to be currently active (Lander et al. 2001, Bennett et al. 2008).
Surprisingly, although retroelements can cause deleterious mutations due to insertions and recombination, their genomic elements and expression are required for embryogenesis. The envelope proteins ERVW-1 (Syncytin-1) of the HERV-W endogenous retrovirus and ERVFRD-1 (Syncytin-2) of the HERV-FRD endogenous retrovirus act to fuse cells in the trophoblast (reviewed in Gholami Barzoki et al. 2023). TEs contain binding sites for pluripotency factors (for example OCT4, SOX2, and NANOG) as well as cell lineage-specific factors (Pontis et al. 2022), In humans, a hominid-specific TE family, LTR5Hs, become transcriptionally active during specification of primordial germ cells (PGCs) and serve to bind PGC transcription factors (Xiang et al. 2022). In mice, the retroviral MERVL element is transcribed in cleavage-stage embryos and during this time MERVL regulatory DNA elements activate expression of more than one hundred genes involved in zygotic genome activation (Macfarlan et al. 2012, Sakashita et al. 2023, Yang et al. 2024). In mouse embryos, transcripts from LINE1 retroelements are required to exit the 2-cell stage by serving as scaffolds for Nucleolin (NCL) and TRIM28 (KAP1) to repress Dux expression and activate rRNA expression (Percharde et al. 2018, Chen et al. 2021). LINE1 elements are also active in expressing cell type-specific transcripts in the developing and adult human brain (Garza et al. 2023). By binding transcription activators, retroelements such as LTR5 and LTR7 can also act as cis-regulatory networks in somatic cells (reviewed in Sundaram and Wysocka 2020, Low et al. 2021, Fueyo et al. 2022).
Retroelements are generally silenced transcriptionally by DNA methylation and histone modifications (reviewed in Geis and Goff 2020, Carotti et al. 2023, Stamidis and Zylicz 2023) or post-transcriptionally by RNA interference (reviewed in Geis and Goff 2020), however repressive chromatin marks are lost and retroelements are transcribed at two points during mammalian development: in early germ cells prior to meiosis and in zygotes immediately after fertilization (reviewed in Low et al. 2021). In germ cells, small RNAs of 24-31 nucleotides known as PIWI-interacting RNAs (piRNAs) are generated from transcripts of retroelements and, when bound to PIWI proteins, guide post-transcriptional decay of retroelement transcripts and re-impose chromatin modifications that repress transcription of retroelements.
Endogenous retroelements are also transcriptionally silenced by zinc finger-containing proteins, KRAB-ZFPs, that bind specific DNA sequences (reviewed in Yang et al. 2017). The human genome contains 423 KRAB-ZFP genes that encode 742 KRAB-ZFP proteins that appear to evolve in response to invasion by retroelements (reviewed in Huntley et al. 2006, Lupo et al. 2013). Specific KRAB-ZFPs bind specific families of retroelements and recruit the TRIM28 scaffold protein (also known as KAP1), which assembles a complex containing the histone methylase SETDB1 and the NuRD repressor complex to silence transcription of the retroelements (reviewed in Almeida et al. 2022).
The Human Silencing Hub (HUSH) complex directly binds RNA of LINE1 elements and trimethylates lysine-9 of histone H3 (H3K9) of nucleosomes assembled on the LINE1 that produced the RNA (reviewed in Seczynska and Lehner 2023). Trimethyl H3K9 (H3K9me3) is a repressive mark thus the result is de novo formation of heterochromatin at LINE1 elements. The HUSH complex also binds H3K9me3 and trimethylates H3K9 of adjacent nucleosomes, resulting in propagation of heterochromatin (reviewed in Seczynska and Lehner 2023).
In mice, N6 methylation of adenosine residues in RNAs can cause destabilization of the RNA (Chelmicki et al. 2021) and transcriptional silencing of the locus that produced the RNA (Xu et al. 2021, Liu et al. 2021). The effect of N6-methyladenosine on expression of human retroelements is less clear. Xiong et al. (2021) observed that N6-methyladenosine in transcripts of young LINE1 elements increased RNA expression while N6-methyladenosine in transcripts of ancient LINE1 elements decreased RNA expression. The mechanism responsible for the difference may involve the promotion of translation of young LINE1 elements by N6-methyladenosine residues located in the 5' untranslated region (Hwang et al. 2021).
References, PMID: 33658714, 29937225, 28935117, 37104570, 35075135, 11237011, 36754727, 18836035, 35228718, 36847618, 37910626, 16606702, 38381606, 35307201, 32075564, 34108665, 36864102, 33886094, 33442060, 36418324, 27001843, 37511347, 33563981, 20602998, 32823517, 22722858, 34691189, 37421503, 33505026, 24294107

Part of: Epigenetic regulation of gene expression
Child pathways:
- Regulation of endogenous retroelements by Piwi-interacting RNAs (piRNAs)
- Regulation of endogenous retroelements by KRAB-ZFP proteins
- Regulation of endogenous retroelements by the Human Silencing Hub (HUSH) complex

Genes (sub-pathways included) (111): ACTB, ACTL6A, ARID1A, ARID1B, ATF7IP, BCL7A, BCL7B, BCL7C, C19orf84, CBX5, CHD3, CHD4, DNMT3A, DNMT3L, DPF1, DPF2, DPF3, EHMT1, EHMT2, GATAD2A, GATAD2B, H2AB1, H2AC14, H2AC18, H2AC20, H2AC4, H2AC6, H2AC7, H2AJ, H2AX, H2AZ2, H2BC1, H2BC11, H2BC12, H2BC12L, H2BC13, H2BC14, H2BC15, H2BC17, H2BC21, H2BC26, H2BC3, H2BC4, H2BC5, H2BC9, H3-3A, H3C1, H3C15, H4C1, HDAC1, HDAC2, MBD3, MORC2, MPHOSPH8, MTA1, MTA2, MTA3, MTREX, PIWIL4, PPHLN1, RBBP4, RBBP7, RBM7, SETDB1, SMARCA2, SMARCA4, SMARCB1, SMARCC1, SMARCC2, SMARCD1, SMARCD2, SMARCD3, SMARCE1, SPOCD1, SS18, SS18L1, SUMO2, TASOR, TRIM28, UBE2I, ZCCHC8, ZNF136, ZNF141, ZNF224, ZNF257, ZNF264, ZNF273, ZNF28, ZNF30, ZNF317, ZNF320, ZNF324, ZNF331, ZNF33A, ZNF354A, ZNF382, ZNF418, ZNF425, ZNF454, ZNF519, ZNF534, ZNF547, ZNF610, ZNF649, ZNF669, ZNF680, ZNF708, ZNF765, ZNF778, ZNF816, ZNF93